# The 4 TMS GlpM (GlpM) Family (TC 9.B.72)

Transporter Classification Database family. Class 9: Incompletely Characterized Transport Systems; subclass 9.B: Putative transport proteins.

GlpM of P. aeruginosa is required for normal production of alginate (Schweizer et al., 1995). It could form an alginate export channel. These proteins all derive from proteobacteria.